High-throughput cluster 363
Organism: Saccharomyces cerevisiae S288C
Source: YHTP2008, clusters from affinity purification and mass spectrometry

Subunits:
PRS1
PRS3